palmdelphin
KEGG ortholog K27975
Symbol: PALMD

## Functional classification
KEGG Orthology (KO) > Not Included in Pathway or Brite > Unclassified: signaling and cellular processes > Signaling proteins

## Genes in model organisms
Homo sapiens (human): PALMD
Mus musculus (house mouse): Palmd
Rattus norvegicus (rat): Palmd
Danio rerio (zebrafish): 137489258, palmda

## References
Hu B et al. The paralemmin protein family: identification of paralemmin-2, an isoform differentially spliced to AKAP2/AKAP-KL, and of palmdelphin, a more distant  cytosolic relative. Biochem Biophys Res Commun 285:1369-76 (2001) doi:10.1006/bbrc.2001.5329
Hu B et al. Molecular characterization and immunohistochemical localization of palmdelphin, a cytosolic isoform of the paralemmin protein family implicated in membrane  dynamics. Eur J Cell Biol 84:853-66 (2005) doi:10.1016/j.ejcb.2005.07.002
